Organism: Deinococcus radiodurans (strain ATCC 13939 / DSM 20539 / JCM 16871 / CCUG 27074 / LMG 4051 / NBRC 15346 / NCIMB 9279 / VKM B-1422 / R1)

Member: Acyl carrier protein, gene acpP (DR_1942), UniProt Q9RT27
  Location: Cytoplasm
  Function: Carrier of the growing fatty acid chain in fatty acid biosynthesis.
  Evidence for the pathway: by sequence model
Member: Beta-ketoacyl-[acyl-carrier-protein] synthase III 1, gene fabH1 (DR_1946), UniProt Q9RT23, EC 2.3.1.180
  malonyl-[ACP] + acetyl-CoA + H(+) = 3-oxobutanoyl-[ACP] + CO2 + CoA [RHEA:12080]
  Location: Cytoplasm
  Evidence for the pathway: by sequence model
Member: Beta-ketoacyl-[acyl-carrier-protein] synthase III 2, gene fabH2 (DR_1947), UniProt Q9RT22, EC 2.3.1.180
  malonyl-[ACP] + acetyl-CoA + H(+) = 3-oxobutanoyl-[ACP] + CO2 + CoA [RHEA:12080]
  Location: Cytoplasm
  Function: Catalyzes the condensation reaction of fatty acid synthesis by the addition to an acyl acceptor of two carbons from malonyl-ACP. Catalyzes the first condensation reaction which initiates fatty acid synthesis and may therefore play a role in governing the total rate of fatty acid production. Possesses both acetoacetyl-ACP synthase and acetyl transacylase activities. Its substrate specificity determines the biosynthesis of branched-chain and/or straight-chain of fatty acids.
  Evidence for the pathway: by sequence model

Pathway: fatty acid biosynthesis (lipid metabolism) in Deinococcus radiodurans (strain ATCC 13939 / DSM 20539 / JCM 16871 / CCUG 27074 / LMG 4051 / NBRC 15346 / NCIMB 9279 / VKM B-1422 / R1).
